NPM1 (Homo sapiens): relations recorded in Comparative Toxicogenomics Database
This database curates links between chemicals and genes. Its gene-to-gene pairs are inferred by rule, often only because both genes are linked to the same chemical, so the cited papers may not show a direct effect.

NPM1 changes the state of CASP3 [PMID 25242579]; PARP1 [PMID 25242579].
NPM1 controls expression of CASP6 [PMID 25242579]; CASP8 [PMID 25242579]; CD14 [PMID 25242579]; CDKN1A [PMID 25242579]; CEBPA [PMID 25242579]; ITGAM [PMID 25242579]; TP53 [PMID 25242579].
NPM1 has its expression controlled by ESR1 [PMID 20884965]; ESR2 [PMID 20884965]; FGF2 [PMID 37664457]; NAT10 [PMID 35877022].
NPM1 has its state changed by ALDH1A1 [PMID 17318229, 27793605]; ALDH1A2 [PMID 10862743, 12547725, 16166285, 16368932, 16818722, 16982809 and 4 more]; ALDH1A3 [PMID 16207763, 16836633, 17318229, 17473173, 17526768, 18831967 and 1 more]; CYP26A1 [PMID 17318229, 18059332]; CYP26B1 [PMID 17318229, 29379198]; FLOT1 [PMID 22669515, 25895662]; FLOT2 [PMID 22669515, 25895662]; HCAR2 [PMID 16386710, 17318229]; HCAR3 [PMID 16386710, 17318229]; HMOX1 [PMID 17318229, 21660147]; OGA; PPARG [PMID 17318229]; PTGDS [PMID 16386710, 17318229]; PTGS1 [PMID 16386710, 17318229]; RDH10 [PMID 16982809, 17318229]; SDR16C5 [PMID 17318229, 27793605].
NPM1 is affected by (+)-catechin [PMID 15465739]; 17beta-estradiol [PMID 16514628, 27026707]; 3,3',5,5'-tetrabromobisphenol A [PMID 27998958]; 4,4'-sulfonyldiphenol [PMID 27998958, 34186270]; 5-aza-2'-deoxycytidine [PMID 18055864]; 9-cis-retinoic acid [PMID 28886987]; Arsenic [PMID 19818359, 25304211]; Arsenic Trioxide [PMID 20458559, 22521957]; Bisphenol B [PMID 34186270]; CD437 [PMID 12958071]; FR900359 [PMID 37730182]; Flavonoids analog [PMID 15465739]; Gold [PMID 25523186]; N-acetyl-L-cysteine [PMID 23877794]; afimoxifene [PMID 16514628]; aflatoxin B1 [PMID 27153756]; all-trans-retinoic acid [PMID 17318229, 28886987, 33167477]; aristolochic acid A [PMID 33212167]; artenimol; benzo[a]pyrene [PMID 21714911, 22228805]; bisphenol A [PMID 27998958, 30903817, 34186270, 37567409]; bisphenol F [PMID 34186270]; cadmium atom [PMID 33040242]; caffeine [PMID 35688186]; calcitriol [PMID 21592394].
NPM1 is affected by cisplatin [PMID 19818359]; copper(II) oxide [PMID 25470785]; copper(II) sulfate [PMID 19549813]; coumarin [PMID 35688186]; deguelin; dicrotophos [PMID 28302478]; enzyme inhibitor [PMID 23301498]; fulvestrant [PMID 16514628]; genistein [PMID 20884965]; geraniol [PMID 27683099]; indometacin [PMID 10619186]; isoflavones [PMID 19818359]; ivermectin [PMID 32959892]; methotrexate [PMID 24736981]; methyl methanesulfonate [PMID 23649840]; methylparaben [PMID 31745603]; nocodazole [PMID 15190079]; polyphenol [PMID 15465739]; quercetin [PMID 19207037, 35688186]; raloxifene hydrochloride [PMID 16514628]; retinoid [PMID 28886987]; ribonucleotide; silicon dioxide [PMID 25895662]; sodium arsenite [PMID 21925251]; sunitinib [PMID 31533062].
NPM1 is affected by testosterone [PMID 21592394]; titanium dioxide [PMID 21439344]; triphenyltin analog [PMID 31634547]; valproic acid [PMID 23179753, 27188386].
NPM1 is in a complex with TFAP2A.